# 2-Nitrophenol + NADPH + H+ + Oxygen <=> o-Benzoquinone + Nitrite + NADP+ + H2O
KEGG reaction R13718

## Equation
2-Nitrophenol + NADPH + H+ + Oxygen <=> o-Benzoquinone + Nitrite + NADP+ + H2O
